LINC01514 (Homo sapiens): relations recorded in Comparative Toxicogenomics Database

LINC01514 is affected by benzo[a]pyrene [PMID 30157460]; benzo[e]pyrene [PMID 30157460]; formaldehyde [PMID 27905399]; methapyrilene [PMID 30157460].